# lung cancer
Organism: Homo sapiens
Source: CancerGeneCensus, tumour types somatic

Members (6):
CPEB3, CUL3, MB21D2, N4BP2, RFWD3, SUB1